Methanosarcina-phenazine hydrogenase
EC 1.12.98.3
Class: Oxidoreductases > Acting on hydrogen as donor > With other, known, physiological acceptors
Systematic name: hydrogen:2-(2,3-dihydropentaprenyloxy)phenazine oxidoreductase
Also called: methanophenazine hydrogenase; methylviologen-reducing hydrogenase

Reaction
  H2 + 2-(2,3-dihydropentaprenyloxy)phenazine = 2-dihydropentaprenyloxyphenazine

Reactions in KEGG
  Methanophenazine + Hydrogen <=> Dihydromethanophenazine (R09095)

Substrates
  H2; 2-(2,3-dihydropentaprenyloxy)phenazine

Products
  2-dihydropentaprenyloxyphenazine

Comment
  Contains nickel, iron-sulfur clusters and cytochrome b. The enzyme from some sources contains selenocysteine.

Orthologs
  methanophenazine hydrogenase, cytochrome b subunit (vhoC, vhtC, K14069)
  methanophenazine hydrogenase, large subunit (vhoA, vhtA, K14068)
  methanophenazine hydrogenase (vhoG, vhtG, K14070)

History
  EC 1.12.98.3 created 2002

References
  Abken HJ et al. Isolation and characterization of methanophenazine and function of phenazines in membrane-bound electron transport of Methanosarcina mazei Go1. J Bacteriol 180:2027-32 (1998) PMID:9555882
  Deppenmeier U et al. Novel reactions involved in energy conservation by methanogenic archaea. FEBS Lett 457:291-7 (1999) PMID:10471795
  Beifuss U et al. Methanophenazine: Structure, Total Synthesis, and Function of a New Cofactor from Methanogenic Archaea This work was supported by the Deutsche Forschungsgemeinschaft (Sonderforschungsbereich 416; grants De 488/6-1 and De 488/4-2) and the Fonds der Chemischen Industrie. We are grateful to Drs. J. Paust and H. Jaedicke (BASF AG, Ludwigshafen) and Dr. R. K. Muller (Hoffmann-La Roche Ltd., Basel) for generously providing chemicals. Angew Chem Int Ed Engl 39:2470-2472 (2000) PMID:10941105
